UTP4: pathway-derived functional interactions
Reactome functional interaction network. Organism: Homo sapiens.

- UTP4 acts on [activation, same complex, shared input] BMS1, DCAF13, DDX47, DDX49, DDX52, DHX37, EMG1, FBL, FCF1, IMP3, IMP4, KRR1, MPHOSPH10, NOC4L, NOL6, NOP14, NOP56, NOP58, PDCD11, PWP2, RCL1, RPS14, RPS2, RPS6, RPS7, RPS9, RRP36, RRP7A, RRP9, SNU13, TBL3, UTP11, UTP14A, UTP18, UTP20, UTP25, UTP3, UTP6, WDR3, WDR36, WDR46.
- UTP4 acts on and is acted on by [activation, catalysis] XRN2.
- UTP4 is acted on by [activation, catalysis, same reaction] MTREX.
- UTP4 is acted on by [activation, catalysis] EXOSC10, EXOSC5.
- UTP4 is acted on by [activation] BOP1, NOL12, RBM28, RRP1.
- UTP4 is acted on by [catalysis] C1D, EXOSC1, EXOSC2, EXOSC3, EXOSC4, EXOSC6, EXOSC7, EXOSC8, EXOSC9, MPHOSPH6.
- UTP4 is functionally linked, without direction, to [same complex, shared input] HEATR1, NOL11, UTP15, WDR43, WDR75.
- UTP4 is functionally linked, without direction, to [same reaction] FTSJ3, NCL, NIP7, RPS11, RPS13, RPS15A, RPS16, RPS23, RPS24, RPS27, RPS27L, RPS28, RPS3A, RPS5, RPS8.